# NOS2 (nitric oxide synthase 2)

Organism: Homo sapiens
Source: PhosphoSitePlus regulatory sites

Modified sites with a known effect (3):
- Y151 phosphorylation: IEFVNQYyGSFKEAK | domain NO_synthase | function: intracellular localization; enzymatic activity, inhibited | PMID 16116474
- S745 phosphorylation: KSRQNLQsPTSSRAT | domain FAD_binding_1 | function: enzymatic activity, induced | PMID 17804409
- Y1055 phosphorylation: LPGKPKVyVQDILRQ | domain NAD_binding_1 | function: protein stabilization | PMID 19875457

Protein type: Amino Acid Metabolism - arginine and proline; EC 1.14.13.39; Oxidoreductase
UniProt: P35228
